Organism: Pseudomonas syringae pv. tomato (strain ATCC BAA-871 / DC3000)

Member: Glucans biosynthesis protein D, gene opgD (PSPTO_5542), UniProt Q87TX5
  Location: Periplasm
  Function: Probably involved in the control of the structural glucose backbone of osmoregulated periplasmic glucans (OPGs).
Member: Glucans biosynthesis protein G, gene opgG (PSPTO_5162), UniProt Q87UY0
  Location: Periplasm
  Function: Involved in the biosynthesis of osmoregulated periplasmic glucans (OPGs).
Member: Glucans biosynthesis glucosyltransferase H, gene opgH (PSPTO_5161), UniProt Q87UY1, EC 2.4.1.-
  Location: Cell inner membrane; Multi-pass membrane protein
  Function: Involved in the biosynthesis of osmoregulated periplasmic glucans (OPGs).
  Evidence for the pathway: by sequence model

Pathway: osmoregulated periplasmic glucan (OPG) biosynthesis (glycan metabolism) in Pseudomonas syringae pv. tomato (strain ATCC BAA-871 / DC3000).
